Protein: KRT20 (keratin 20)
Species: Homo sapiens
Database: PhosphoSitePlus regulatory sites
Protein type: Cytoskeletal
UniProt: P35900

Modified sites with a known effect (1):
- S13 phosphorylation: RSFHRSLsSSLQAPV | process: apoptosis, induced | note: promotes keratin filaments disassembly | PMID 16608857
